alpha-aminoacyl-tRNA
Type: small molecule
Organism: Homo sapiens
Identifier: CHEBI:2651

Targets:
alpha-aminoacyl-tRNA (small molecule) is a component of EEF1A:GTP:aa-tRNA (complex). PMID 8722040